A KEGG module

Reaction steps:
1) Plastoquinone + H2O => Plastoquinol + Oxygen. 2 H2O + 2 Plastoquinone + 4 hn <=> Oxygen + 2 Plastoquinol (R09503, EC 1.10.3.9); catalysed by photosystem II P680 reaction center D1 protein (psbA, K02703), photosystem II P680 reaction center D2 protein (psbD, K02706). Genes: Arabidopsis psbA, psbD.

Required orthologs, block by block:
1) complex of photosystem II P680 reaction center D1 protein (psbA, K02703) + photosystem II P680 reaction center D2 protein (psbD, K02706) + photosystem II CP43 chlorophyll apoprotein (psbC, K02705) + photosystem II CP47 chlorophyll apoprotein (psbB, K02704) + photosystem II cytochrome b559 subunit alpha (psbE, K02707) + photosystem II cytochrome b559 subunit beta (psbF, K02708)

Logical definition:
K02703+K02706+K02705+K02704+K02707+K02708

Organisms with the complete set:
  318 genomes: Bacteria 187, Plants 130, Protists 1
  Including Arabidopsis thaliana (thale cress)

This module is Photosystem II.
KEGG module M00161
Class: Pathway modules > Energy metabolism > Photosynthesis

Pathways:
  Photosynthesis (map00195)
  Metabolic pathways (map01100)
